# Leucine Biosynthesis (SMP0002432, PW002540)

Organism: Arabidopsis thaliana
Category: Metabolite Pathway / Metabolic

## Description
Leucine biosynthesis involves a five-step conversion process starting with the valine precursor 2-keto-isovalerate interacting with acetyl-CoA and water through a 2-isopropylmalate synthase resulting in Coenzyme A, hydrogen Ion and 2-isopropylmalic acid. The latter compound reacts with isopropylmalate isomerase which dehydrates the compound resulting in a Isopropylmaleate. This compound reacts with water through a isopropylmalate isomerase resulting in 3-isopropylmalate. This compound interacts with a NAD-driven D-malate / 3-isopropylmalate dehydrogenase results in 2-isopropyl-3-oxosuccinate. This compound interacts spontaneously with hydrogen resulting in the release of carbon dioxide and ketoleucine. Ketoleucine interacts in a reversible reaction with L-glutamic acid through a branched-chain amino-acid aminotransferase resulting in Oxoglutaric acid and L-leucine. L-leucine can then be exported outside the cytoplasm through a transporter: L-amino acid efflux transporter. In the final step, ketoleucine can be catalyzed to form L-leucine by branched-chain amino-acid aminotransferase (IlvE) and tyrosine aminotransferase (TryB). L-Glutamic acid can also be transformed into oxoglutaric acid by these two enzymes. Tyrosine aminotransferase can be suppressed by lecuine, and inhibited by 2-keto-isovarlerate and its end product, tyrosine. 2-ketoisocaproate can not be introduced if 2-keto-isovarlerate inhibit TyrB and IlvE is absent.

## Reactions
1. Water + 3-Methyl-2-oxovaleric acid + Acetyl-CoA => Coenzyme A + Hydrogen Ion + 2-Isopropylmalic acid; EC 2.3.3.13
2. 2-Isopropylmalic acid => Water + Isopropylmaleate; enzyme: isopropylmalate isomerase; EC 4.2.1.33
3. Water + Isopropylmaleate => 3-Isopropylmalate; enzyme: isopropylmalate isomerase
4. 3-Isopropylmalate + NAD => NADH + Hydrogen Ion + 2-Isopropyl-3-oxosuccinate; enzyme: 3-isopropylmalate dehydrogenase; EC 1.1.1.85
5. Hydrogen Ion + 2-Isopropyl-3-oxosuccinate => Carbon dioxide + Ketoleucine; spontaneous
6. L-Glutamic acid + Ketoleucine => Oxoglutaric acid + L-Leucine; enzyme: branched-chain amino-acid aminotransferase, tyrosine aminotransferase; EC 2.6.1.42

## Linked pathways
Isoleucine Biosynthesis (SMP0002430) via 3-Methyl-2-oxovaleric acid

## Metabolites
2-Isopropyl-3-oxosuccinate; 2-Isopropylmalic acid; 3-Isopropylmalate; 3-Methyl-2-oxovaleric acid; Acetyl-CoA; Carbon dioxide; Coenzyme A; Hydrogen Ion; Isopropylmaleate; Ketoleucine; L-Glutamic acid; L-Leucine; NAD; NADH; Oxoglutaric acid; Water

## References
PMID 22303262, PMID 12068099, PMID 7767237, PMID 16594052, PMID 17189332, PMID 19597944, PMID 15849421, PMID 16415216, PMID 19493961, PMID 15821880, PMID 17056707